Class: enzyme

Members:
acetyl-CoA acetyltransferase 1: ACAT1 (acetyl-CoA acetyltransferase 1)
acetyl-CoA acetyltransferase 2: ACAT2 (acetyl-CoA acetyltransferase 2)
hydroxymethylglutaryl-CoA synthase 1: HMGCS1 (3-hydroxy-3-methylglutaryl-CoA synthase 1)
hydroxymethylglutaryl-CoA synthase 2: HMGCS2 (3-hydroxy-3-methylglutaryl-CoA synthase 2)
hydroxymethylglutaryl-CoA reductase: HMGCR (3-hydroxy-3-methylglutaryl-CoA reductase)
mevalonate kinase: MVK (mevalonate kinase)
phosphomevalonate kinase: PMVK (phosphomevalonate kinase)
diphosphomevalonate decarboxylase: MVD (mevalonate diphosphate decarboxylase)
isopentenyl-diphosphate Δ-isomerase 1: IDI1 (isopentenyl-diphosphate delta isomerase 1)
isopentenyl-diphosphate Δ-isomerase 2: IDI2 (isopentenyl-diphosphate delta isomerase 2)
geranylgeranyl diphosphate synthase: GGPS1 (geranylgeranyl diphosphate synthase 1)
farnesyl diphosphate synthase: FDPS (farnesyl diphosphate synthase)
squalene synthase: FDFT1 (farnesyl-diphosphate farnesyltransferase 1)
squalene monooxygenase: SQLE (squalene epoxidase)
lanosterol synthase: LSS (lanosterol synthase)

Target family: Lanosterol biosynthesis pathway